Left side:
- dGMP [2'-deoxyguanosine 5'-monophosphate(2−)]: CHEBI:57673; formula C10H12N5O7P, charge -2; SMILES Nc1nc2c(ncn2[C@H]2C[C@H](O)[C@@H](COP(=O)([O-])[O-])O2)c(=O)[nH]1
- NAD(+) [NAD(1−)]: CHEBI:57540; formula C21H26N7O14P2, charge -1; SMILES NC(=O)c1ccc[n+]([C@@H]2O[C@H](COP(=O)([O-])OP(=O)([O-])OC[C@H]3O[C@@H](n4cnc5c(N)ncnc54)[C@H](O)[C@@H]3O)[C@@H](O)[C@H]2O)c1
Right side:
- N(2)-(ADP-D-ribosyl)-dGMP [N2-(ADP-D-ribosyl)-dGMP(4−)]: CHEBI:142718; formula C25H31N10O20P3, charge -4; SMILES Nc1ncnc2c1ncn2[C@@H]1O[C@H](COP(=O)([O-])OP(=O)([O-])OC[C@H]2OC(Nc3nc4c(ncn4[C@H]4C[C@H](O)[C@@H](COP(=O)([O-])[O-])O4)c(=O)[nH]3)[C@H](O)[C@@H]2O)[C@@H](O)[C@H]1O
- nicotinamide: CHEBI:17154; formula C6H6N2O, charge 0; SMILES NC(=O)c1cccnc1
- H(+) [hydron]: CHEBI:15378; formula H, charge 1; SMILES [H+]
Reaction SMILES (left to right): NC1=NC2=C(N=CN2[C@H]2C[C@H](O)[C@@H](COP(=O)([O-])[O-])O2)C(=O)N1.NC(=O)C1=CC=C[N+]([C@@H]2O[C@H](COP(=O)([O-])OP(=O)([O-])OC[C@H]3O[C@@H](N4C=NC5=C4N=CN=C5N)[C@H](O)[C@@H]3O)[C@@H](O)[C@H]2O)=C1>>NC1=NC=NC2=C1N=CN2[C@@H]1O[C@H](COP(=O)([O-])OP(=O)([O-])OC[C@H]2OC(NC3=NC4=C(N=CN4[C@H]4C[C@H](O)[C@@H](COP(=O)([O-])[O-])O4)C(=O)N3)[C@H](O)[C@@H]2O)[C@@H](O)[C@H]1O.NC(=O)C1=CC=CN=C1.[H+]
Status: approved, chemically balanced.

Enzymes curated in Swiss-Prot (1 proteins, 1 organisms):
- Streptomyces coelicolor (strain ATCC BAA-471 / A3(2) / M145): SCO5461, Guanine-specific ADP-ribosyl transferase (Q9L1E4; experimental; PMID:23212047)

Literature: PMID:23212047

These participants make up RHEA:71891: dGMP + NAD(+) = N(2)-(ADP-D-ribosyl)-dGMP + nicotinamide + H(+)
